SynGO synapse annotation of Rnf138
GO-CAM causal activity model. Organism: Rattus norvegicus.
Rationale: "Figure 2A shows that, in rat forebrain lysates, endogenous RNF138 was coimmunoprecipitated with CaV2.1, consistent with the idea that the two molecules coexist in the same protein complex in native neurons." "As depicted in Figure 2B, both RNF138 and CaV2.1 are highly enriched in the SPM fraction, as well as in the SPM subfractions PSD I and PSD II, implying a colocalization of the two proteins at presynaptic and postsynaptic compartments." "Compared with CaV2.1, RNF138 displays a diffuse immunofluorescence pattern in both axonal and dendrosomatic regions (Fig. 2E, right). Nevertheless, like CaV2.1, RNF138 also shows prominent patterns of punctate staining at presynaptic and postsynaptic sites. Furthermore, CaV2.1 and RNF138 display quantitatively comparable colocalization with the synaptic proteins synaptophysin and PSD-95 (Fig. 2F).". Experimental description: M&M: "Forebrains from adult Sprague Dawley rats (RRID:RGD_5508397) were homogenized ..." antibody: rabbit anti-RNF138 (1:200; Abcam catalog #ab92730, RRID:AB_2238719) constructs: "cDNAs for human RNF128 and RNF138, as well as rat RNF138, were subcloned into the pcDNA3-Myc vector (Invitrogen)."

Annotated activities:
1. activity of Rnf138 [cell fractionation, cell-based assay, confocal microscopy, immunodetection assay, qualitative western immunoblotting: PMID 28167673]
   occurs in: postsynapse (part of glutamatergic synapse (part of cerebral cortex)) [PMID 28167673]
2. activity of Rnf138 [cell fractionation, cell-based assay, confocal microscopy, immunodetection assay, qualitative western immunoblotting: PMID 28167673]
   occurs in: postsynapse (part of forebrain) [PMID 28167673]

Gene products: Rnf138